Stromme syndrome
KEGG disease H01814
Also called: Apple peel syndrome with microcephaly and ocular anomalies; Jejunal atresia with microcephaly and ocular anomalies
Category: Congenital malformation

Stromme syndrome is a rare multiple congenital malformation syndrome consisting in apple peel intestinal atresia, ocular anomalies, microcephaly, and developmental delay. It is an autosomal-recessive disease caused by mutations in CENPF that can result in a wide phenotypic spectrum. Although ocular anomalies and intestinal atresia seemed to be consistent features of the syndromic phenotype, phenotypic variabilities in the patients have been reported.

## Genes
- (STROMS) CENPF (centromere protein F)

## Networks
- Regulation of kinetochore-microtubule interactions (nt06515)

## Classification
- Human diseases in ICD-11 classification > 20 Developmental anomalies > Multiple developmental anomalies or syndromes > LD2F  Syndromes with multiple structural anomalies, without predominant body system involvement
- Pathway-based classification of diseases > Cellular processes > nt06515  Regulation of kinetochore-microtubule interactions

## Cross-references
- ICD-11: LD2F.1Y
- MeSH: C565460
- OMIM: 243605

## References
- Filges I et al. Stromme Syndrome Is a Ciliary Disorder Caused by Mutations in CENPF. Hum Mutat 37:359-63 (2016) doi:10.1002/humu.22960
- Ozkinay F et al. A further family of Stromme syndrome carrying CENPF mutation. Am J Med Genet A 173:1668-1672 (2017) doi:10.1002/ajmg.a.38173
- Castori M et al. Jejunal atresia and anterior chamber anomalies: Further delineation of the Stromme syndrome. Eur J Med Genet 53:149-52 (2010) doi:10.1016/j.ejmg.2010.02.005
- Waters AM et al. The kinetochore protein, CENPF, is mutated in human ciliopathy and microcephaly phenotypes. J Med Genet 52:147-56 (2015) PMID:25564561 [STROMS]
